S-methyl-5'-thioadenosine degradation II

Source: MetaCyc pathway diagram

Identifier: PWY-6756

Processes:
1. S-methyl-5'-thioadenosine + phosphate => adenine + 5-MTR-1-P
   catalysed by: MTAP (inhibited by 5'-chloroformycin [cytoplasm], 5'-methylthiotubercidin [cytoplasm]); MtnP
